# ldtD

Organism: Escherichia coli K-12 MG1655
Source: RegulonDB 14.5
Location: 981047-982894, forward strand
Promoter sequences: the transcription start is the capital letter

Genes in order:
1. ldtD (b0925): L,D-transpeptidase LdtD

Transcription units:
- ldtD, from promoter ldtDp, start -116 from ldtD, sequence tctttaaacttctttacattaggttatgtaaaaacgtatcggcgtttatatactgaagatAagcctgatgagtaacaggct; activated by CpxR-phosphorylated. Weak evidence, PMID 31964733, 29497416.
